Impaired axonal insulation
Key event 2378, AOP-Wiki

Level of organisation: Tissue
Upstream events: Demyelination, increased
Downstream events: Decrease of neuronal network function

Part of:
- Decreased thyroid hormone levels in the brain regulated via transport, metabolism and TR activation leading to decreased cognition and motor function (AOP 610, as key event)